One subsystem of iMM1415, a genome-scale metabolic model of Mus musculus: 16 reactions and 29 genes.

reaction | equation | compartment | EC | gene rule | PMID
Fucokinase | ATP C10H12N5O13P3 + L-Fucose → ADP C10H12N5O10P2 + L-Fucose 1-phosphate + H+ | cytosol | 2.7.1.52 | Fcsk | -
Fucose-1-phosphate guanylyltransferase | L-Fucose 1-phosphate + GTP C10H12N5O14P3 + H+ ⇌ GDP-L-fucose + Diphosphate | cytosol | 2.7.7.30 | Fpgt | -
Hexokinase (D-mannose:ATP) | ATP C10H12N5O13P3 + D-Mannose → ADP C10H12N5O10P2 + H+ + D-Mannose 6-phosphate | cytosol | 2.7.1.1, 2.7.1.7 | Hk1 or Gck or Hk3 or Gck or Hk1 or Hk1 or Hk1 or Hk2 or Hk1 or Hkdc1 or Gck | -
Mannose-6-phosphate isomerase | D-Mannose 6-phosphate ⇌ D-Fructose 6-phosphate | cytosol | 5.3.1.8 | Mpi | -
6 phosphofructo 2 kinase | ATP C10H12N5O13P3 + D-Fructose 6-phosphate → ADP C10H12N5O10P2 + D Fructose 2 6 bisphosphate C6H10O12P2 + H+ | cytosol | 2.7.1.105 | Pfkfb4 or Pfkfb1 or Pfkfb3 or Pfkfb2 | -
Fructose 2 6 bisphosphate 2 phosphatase | D Fructose 2 6 bisphosphate C6H10O12P2 + H2O → D-Fructose 6-phosphate + Phosphate | cytosol | 3.1.3.46 | Fbp1 or Pfkfb4 or Pfkfb1 or Pfkfb3 or Pfkfb2 or Fbp2 | -
Phosphomannomutase | D-Mannose 1-phosphate ⇌ D-Mannose 6-phosphate | cytosol | 5.4.2.8 | Pmm1 or Pgm2 or Pmm2 | -
Mannose-1-phosphate guanylyltransferase (GDP) | GDP C10H12N5O11P2 + H+ + D-Mannose 1-phosphate → GDP-D-mannose + Phosphate | cytosol | 2.7.7.22 | Gmppa or Gmppa or Gmppb or Gmppb | -
GDP-D-mannose dehydratase | GDP-D-mannose → GDP-4-dehydro-6-deoxy-D-mannose + H2O | cytosol | 4.2.1.47 | Gmds | -
GDP-L-fucose synthase | GDP-4-dehydro-6-deoxy-D-mannose + H+ + NADPH → GDP-L-fucose + NADP+ | cytosol | 1.1.1.271 | Gfus | -
D sorbitol reductase | D-Glucose + H+ + NADPH → NADP+ + D-Sorbitol | cytosol | 1.1.1.72, 1.1.1.19, 1.1.1.21, 1.1.1.2 | Akr7a5 or Akr1a1 or Akr1b1 or Akr1a1 | -
D sorbitol dehydrogenase  D fructose producing | NAD+ + D-Sorbitol → D-Fructose + H+ + NADH | cytosol | 1.1.1.14, 1.1.1.15 | Sord | -
Hexokinase (D-fructose:ATP) | ATP C10H12N5O13P3 + D-Fructose → ADP C10H12N5O10P2 + D-Fructose 6-phosphate + H+ | cytosol | 2.7.1.1, 2.7.1.4 | Hk1 or Gck or Hk1 or Hk1 or Hk3 or Gck or Hk2 or Gck or Hk1 or Hkdc1 or Hk1 | -
Ketohexokinase | ATP C10H12N5O13P3 + D-Fructose → ADP C10H12N5O10P2 + D-Fructose 1-phosphate + H+ | cytosol | 2.7.1.3 | Khk or Khk | -
D Fructose 1 phosphate D glyceraldehyde 3 phosphate lyase | D-Fructose 1-phosphate ⇌ Dihydroxyacetone phosphate + D-Glyceraldehyde | cytosol | 4.1.2.13 | Aldoa or Aldoa or Aldoa or Aldob or Aldoc | -
Triokinase | ATP C10H12N5O13P3 + D-Glyceraldehyde → ADP C10H12N5O10P2 + Glyceraldehyde 3-phosphate + H+ | cytosol | 2.7.1.28 | - | -

Subsystem: Fructose and Mannose Metabolism